# References for The Redox Regulated Synthetic Channel (RRSC) Family (TC 1.D.296)

Shi, L., W. Zhao, Z. Jiu, J. Guo, Q. Zhu, Y. Sun, B. Zhu, J. Chang, and P. Xin. (2024). Redox-Regulated Synthetic Channels: Enabling Reversible Ion Transport by Modulating the Ion-Permeation Pathway. Angew Chem Int Ed Engl 63: e202403667.